Organism: Mus musculus
Source: miRTarBase
Content: experimentally tested microRNA to target interactions; genes are those of the organism named

Weak evidence from HITS-CLIP聽, PMID 24038734 (2):
- Ago2 (argonaute RISC catalytic subunit 2)
- Hhip (Hedgehog-interacting protein)

microRNA: hsa-miR-6731-5p
